FLG2: innate immunity interactions
Curated in InnateDB. Organism: Homo sapiens.

- Complex of 103 interactors (physical association). anti bait coimmunoprecipitation, peripheral blood, PMID 22278372
- Enzymatic reaction involving PADI1 and FLG2 (enzymatic reaction; PADI1 as enzyme, FLG2 as enzyme target). enzymatic study, PMID 21531719
- Enzymatic reaction involving PADI2 and FLG2 (enzymatic reaction; PADI2 as enzyme, FLG2 as enzyme target). enzymatic study, PMID 21531719
- Enzymatic reaction involving PADI3 and FLG2 (enzymatic reaction; PADI3 as enzyme, FLG2 as enzyme target). enzymatic study, PMID 21531719